Pathway figure: Talin1 plays significant roles in cancer related pathway
Paper: Low expression of Talin1 is associated with advanced pathological features in colorectal cancer patients. Somayeh Vafaei, et al. Sci Rep. 2020;10:17786. PMC7576823, F3
Candidate Homo sapiens genes, from OCR of the figure and alias matching: ALCAM, SRC, ILK, JUN, RHO, MTOR, CTNNB1
